Organism: Plasmodium falciparum 3D7
Source: Malaria Parasite Metabolic Pathways (MPMP)

Proteins in the map:
- ALG2 (EC 2.4.1.109): PF3D7_1010700 (dolichyl-phosphate-mannose-protein mannosyltransferase, putative)
- ALG2 (EC 2.4.1.83): PF3D7_1141600 (dolichol-phosphate mannosyltransferase); PF3D7_1210900 (GPI mannosyltransferase I)
- CUL3: PF3D7_0629800 (cullin-2, putative); PF3D7_0811000 (cullin-1, putative)
- KLHL12: PF3D7_1343700 (kelch protein K13)
- PEF (EC 2.7.11.22): PF3D7_1356900 (protein kinase 5)
- SEC31: PF3D7_0214100 (protein transport protein SEC31)
- Ub: PF3D7_0815700 (apicoplast ubiquitin-like protein aubl); PF3D7_1314800 (ubiquitin-like protein, putative); PF3D7_1365900 (ubiquitin-60S ribosomal protein L40)

This is the pathway CUL3 ubiquitin ligase is regulated by a calcium-dependent co-adaptor

Category: Biochemistry > Post-translational - Ubiquitin-dependent processes
